MNXR111722: farnesyl-diphosphate phosphohydrolase

Reaction: (2E,6E)-farnesyl diphosphate + 2 H2O = H(+) + (2E,6E)-farnesol + 2 phosphate
Mass and charge balanced.
Compounds:
- (2E,6E)-farnesyl diphosphate (MNXM1363833; chebi:175763), C15H25O7P2, charge -3, SMILES CC(C)=CCC/C(C)=C/CC/C(C)=C/COP(=O)([O-])OP(=O)([O-])[O-]
- H2O (WATER; mnx:WATER), H2O, charge 0, SMILES [H]O[H]
- H(+) (MNXM1; mnx:PROTON), H, charge 1, SMILES [H+]
- (2E,6E)-farnesol (MNXM727075; chebi:16619), C15H26O, charge 0, SMILES CC(C)=CCC/C(C)=C/CC/C(C)=C/CO
- phosphate (MNXM9; chebi:43474), HO4P, charge -2, SMILES [H]OP(=O)([O-])[O-]
EC numbers: 3.1.3.-

The same reaction in each source database:
- KEGG R08144 (farnesyl-diphosphate phosphohydrolase): trans,trans-Farnesyl diphosphate + 2 H2O <=> (2E,6E)-Farnesol + 2 Orthophosphate
